Cell secretomes for wound healing and tissue regeneration: Next generation acellular based tissue engineered products
Cell secretomes for wound healing and tissue regeneration: Next generation acellular based tissue engineered products. Nur Izzah Md Fadilah, et al. J Tissue Eng. 2022 Jan-Dec;13:20417314221114273. PMC9340325, F2

Exosomes and important cells involved in diabetic wound healing. Exosomes can promote endothelial cell function recovery and angiogenesis through activating the Erk1/2signaling pathway or activation of eNOS/AKT/ERK/P-38 signaling pathways, inhibition of AP-1/ROS/NLRP3/ASC/Caspase-1/IL-1β, and increasing the secretion of VEGF, IGF-1, and FGF. Exosomes inhibit inflammation by promoting phenotypic changes of macrophages by activating the PTEN/Akt signaling pathway. Exosomes promote proliferation and migration of fibroblasts by activation of PI3K/Akt pathways or activating the Rho-YAP signaling pathway exosomes promote the proliferation and migration of keratinocytes. The figure is reprinted (adapted) with permission from reference under the CC BY-NC-ND license (http://creativecommons.org/licenses/by-nc-nd/4.0/).

Automatic matches of the figure's words to Homo sapiens gene names (unchecked): IL1B, NLRP3, IGF1, PTEN
